guanosine ribonucleotides de novo biosynthesis (MetaCyc pathway; reactions matched in BKMS-react)

1. ATP + XMP + L-glutamine + H2O = AMP + diphosphate + GMP + L-glutamate
   enzyme: GMP synthase (glutamine-hydrolysing) (EC 6.3.5.2) [Homo sapiens GMPS; Mus musculus Gmps; Saccharomyces cerevisiae S288C GUA1; Escherichia coli K-12 guaA; Bacillus subtilis subsp. subtilis str. 168 guaA]
   note: natural substrates
   ids: KEGG R01231; MetaCyc GMP-SYN-GLUT-RXN; SABIO-RK 215; BRENDA BR149
2. IMP + NAD+ + H2O = XMP + NADH + H+
   enzyme: IMP dehydrogenase (EC 1.1.1.205) [Homo sapiens IMPDH1, IMPDH2; Mus musculus Impdh1, Impdh2; Saccharomyces cerevisiae S288C IMD1, IMD2, IMD3, IMD4; Escherichia coli K-12 guaB; Arabidopsis thaliana IMPDH, At1g16350; Bacillus subtilis subsp. subtilis str. 168 guaB]
   note: natural substrates
   ids: KEGG R01130; MetaCyc IMP-DEHYDROG-RXN; SABIO-RK 128; BRENDA BR33666
3. ATP + GMP = ADP + GDP
   enzyme: guanylate kinase (EC 2.7.4.8) [Homo sapiens GUK1; Mus musculus Guk1; Saccharomyces cerevisiae S288C GUK1; Escherichia coli K-12 gmk; Arabidopsis thaliana GK-1, GK-2, GK3; Bacillus subtilis subsp. subtilis str. 168 gmk]
   note: natural substrates
   ids: KEGG R00332; MetaCyc GUANYL-KIN-RXN; SABIO-RK 77; BRENDA BR47853
4. GTP + ADP = GDP + ATP
   enzyme: nucleoside-diphosphate kinase (EC 2.7.4.6) [Homo sapiens CMPK2, AK1, AK4, AK5, AK7, AK8, AK9, CMPK1, NME6, NME1, NME2, NME3; Mus musculus Cmpk2, Ak1, Ak4, Ak5, Ak7, Ak8, Ak9, Cmpk1, Nme6, Nme1, Nme2, Nme3; Saccharomyces cerevisiae S288C YNK1; Escherichia coli K-12 ndk; Arabidopsis thaliana NDK1, NDPK2, NDPK3, NDK4, At1g17410; Bacillus subtilis subsp. subtilis str. 168 ndk]; guanylate kinase (EC 2.7.4.8) [Homo sapiens GUK1; Mus musculus Guk1; Saccharomyces cerevisiae S288C GUK1; Escherichia coli K-12 gmk; Arabidopsis thaliana GK-1, GK-2, GK3; Bacillus subtilis subsp. subtilis str. 168 gmk]
   note: natural substrates
   ids: KEGG R00330; MetaCyc GDPKIN-RXN; SABIO-RK 138; BRENDA BS358258
Gene names in square brackets are Swiss-Prot proteins with that EC number.